MNXR194957: unspecific monooxygenase

Reaction: 1-Hydroxybutyl fimasartan + NADP(+) + H2O = fimasartan + O2 + NADPH
Not balanced or not checked.
Compounds:
- 1-Hydroxybutyl fimasartan (MNXM1137307; sabiorkM:31651)
- NADP(+) (MNXM5; chebi:58349), C21H25N7O17P3, charge -3, SMILES NC(=O)C1=CC=C[N+]([C@@H]2O[C@H](COP(=O)([O-])OP(=O)([O-])OC[C@H]3O[C@@H](N4C=NC5=C4N=CN=C5N)[C@H](OP(=O)([O-])[O-])[C@@H]3O)[C@@H](O)[C@H]2O)=C1
- H2O (WATER; mnx:WATER), H2O, charge 0, SMILES [H]O[H]
- fimasartan (MNXM156071; chebi:136044), C27H31N7OS, charge 0, SMILES CCCCC1=NC(C)=C(CC(=S)N(C)C)C(=O)N1CC1=CC=C(C2=CC=CC=C2C2=NN=NN2)C=C1
- O2 (MNXM735438; chebi:15379), O2, charge 0, SMILES O=O
- NADPH (MNXM738702; chebi:57783), C21H26N7O17P3, charge -4, SMILES NC(=O)C1=CN([C@@H]2O[C@H](COP(=O)([O-])OP(=O)([O-])OC[C@H]3O[C@@H](N4C=NC5=C4N=CN=C5N)[C@H](OP(=O)([O-])[O-])[C@@H]3O)[C@@H](O)[C@H]2O)C=CC1
EC numbers: 1.14.14.1 (unspecific monooxygenase)

The same reaction in each source database:
- SABIO-RK 15523: NADPH + O2 + Fimasartan = H2O + NADP+ + 1-Hydroxybutyl fimasartan
